Pathway figure: The Entner-Doudoroff and the pentose phosphate pathways in H
Paper: Production of poly(3-hydroxybutyrate) by Halomonas boliviensis in an air-lift reactor. Paola Rivera-Terceros, et al. J Biol Res (Thessalon). 2015 Dec;22(1):8. PMC4522284, F3

Caption: The Entner-Doudoroff and the pentose phosphate pathways in H. boliviensis. Enzymes highlighted in blue were the subject of this study. Numbers and abbreviations for each metabolic step refer to the number of alleles and the cluster that the alleles formed with: P, Proteobacteria; B, bacteria; T, thermophilic archaea; A, non-thermophilic archaea and combinations of these groups of organisms. Database accession numbers for enzymes of H. boliviensis are provided in Table . EC numbers for the enzymes in the metabolisms are pointed out as classified in the KEGG pathway database, and are listed in Table
